Organism: Pseudomonas aeruginosa UCBPP-PA14

## Function
Controls the transcription of genes involved in arginine and lysine metabolism.

Enzyme or complex: argP (HTH-type transcriptional regulator ArgP, argP, UniProt Q02H78)